Carbohydrate degradation in Mycoplasmoides genitalium (strain ATCC 33530 / DSM 19775 / NCTC 10195 / G37) (Mycoplasma genitalium)

Class: Carbohydrate degradation

Member: Ribulose-phosphate 3-epimerase, gene rpe (MG112), UniProt P47358, EC 5.1.3.1
  D-ribulose 5-phosphate = D-xylulose 5-phosphate [RHEA:13677]
  Cofactors: a divalent metal cation
  Function: Catalyzes the reversible epimerization of D-ribulose 5-phosphate to D-xylulose 5-phosphate.
  Evidence for the pathway: by sequence model
